alkane-alpha,omega-diamine (Homo sapiens): relations recorded in HumanCyc
The pairs below are inferred automatically from reactions and complexes. Any citations are for those, not for the pair itself.

alkane-alpha,omega-diamine is used to produce N-monoacetylalkane-alpha,omega-diamine; coenzyme A(4-).
alkane-alpha,omega-diamine reacts with acetyl-CoA(4-).